ZDB-PUB-180509-9 - Fatty acid beta-oxidation and lymphatic development
GO-CAM causal activity model. Organism: Danio rerio.
Gene products: acaa2, cpt1aa, cpt1ab

Steps, upstream to downstream:
1. activity of cpt1aa [mutant phenotype: PMID 29730294]
   is causally upstream of or within step 2 (regulation of fatty acid beta-oxidation) [mutant phenotype: PMID 29730294]

2. regulation of fatty acid beta-oxidation
   is causally upstream of step 3 (lymphangiogenesis) [mutant phenotype: PMID 29730294]

3. lymphangiogenesis
   is causally upstream of or within step 4 (lymph vessel development) [mutant phenotype: PMID 29730294]

4. lymph vessel development
   occurs in: vascular lymphangioblast [PMID 29730294]

5. activity of cpt1ab [mutant phenotype: PMID 29730294]
   is causally upstream of or within step 6 (regulation of fatty acid beta-oxidation) [mutant phenotype: PMID 29730294]

6. regulation of fatty acid beta-oxidation
   is causally upstream of step 7 (lymph vessel development) [mutant phenotype: PMID 29730294]

7. lymph vessel development
   results in development of: thoracic duct [PMID 29730294]

8. activity of acaa2 [mutant phenotype: PMID 29730294]
   is causally upstream of or within step 9 (regulation of fatty acid beta-oxidation) [mutant phenotype: PMID 29730294]

9. regulation of fatty acid beta-oxidation
   is causally upstream of step 10 (lymph vessel development) [mutant phenotype: PMID 29730294]

10. lymph vessel development
   results in development of: thoracic duct [PMID 29730294]

11. activity of cpt1aa [mutant phenotype: PMID 29730294]
   is causally upstream of or within step 12 (regulation of fatty acid beta-oxidation) [mutant phenotype: PMID 29730294]

12. regulation of fatty acid beta-oxidation
   is causally upstream of step 13 (lymph vessel development) [mutant phenotype: PMID 29730294]

13. lymph vessel development
   results in development of: thoracic duct [PMID 29730294]